RPS17 (ribosomal protein S17)
Signalling relations curated in SPIKE. Organism: Homo sapiens.

- Member of: 40S ribosomal complex (complex); Ribosomal proteins (family)
- Interacts with: MAP3K14 (Y2H) [PMID 14743216, 17145710]